Possible Homo sapiens genes, matched automatically to the figure's text: TLR4, MYD88, TF, GRB2, SRC
Possible Mus musculus genes, matched automatically to the figure's text: Tlr4, Myd88, Grb2, ras, Src

Caption: The acute signals of HSPCs in response to external stimulations such as infections or wound damage/tissue ischemia. Circulating cytokines, including G-CSF, M-CSF, IL-1, and IL-6 are increased in the acute phase of infectious diseases and tissue ischemia. G-CSF binds to G-CSF receptor and induces JAK/STAT pathway resulting in upregulation of genes related to granulopoiesis, such as C/EBPβ. M-CSF can also activate myeloid differentiation by inducing PU.1 activity, a key regulator of myeloid development, through Src-PI3K pathway. IL-1 and IL-6 regulate myelopoiesis by triggering a broad range of signaling pathways, including NF-κB and JAK-STAT pathway. PAMPs and DAMPs bind to TLR4 and lead to the activation of both MyD88-dependent pathway and TRIF-dependent pathway, causing emergency granulopoiesis. DAMPs, damage-associated molecular patterns; G-CSF, granulocyte colony-stimulating factor; HSPCs, hematopoietic stem progenitor cells; IL, interleukin; JAK, Janus kinases; M-CSF, macrophage colony-stimulating factor; NF-κB, nuclear factor kappa-light-chain-enhancer of activated B cells; PAMPs, pathogen-associated molecular patterns; PI3K, phosphoinositide 3-kinase; Src, proto-oncogene tyrosine-protein kinase Src; STAT, signal transducer and activator of transcription protein; TLR4, toll-like receptor 4; TRIF, TIR-domain-containing adapter-inducing interferon-β.
Paper: Hematopoietic Stem Cells in Wound Healing Response. Norifumi Urao, et al. Adv Wound Care (New Rochelle).  November 2022;11(11):598-621. PMC9419985, F2
Pathway figure: Hematopoietic Stem Cells in Wound Healing Response
